zearalenone synthase, nonreducing iterative type I polyketide synthase
KEGG ortholog K15417
Symbol: ZEA1
